SFXN4 (Homo sapiens): relations recorded in Comparative Toxicogenomics Database

SFXN4 is affected by 14-Deoxy-11,12-didehydroandrographolide [PMID 22101062]; 17beta-hydroxy-17-methylestra-4,9,11-trien-3-one [PMID 17010196]; 4,4'-sulfonyldiphenol [PMID 31945527]; Copper [PMID 20971185]; Resveratrol [PMID 23557933]; aristolochic acid A [PMID 33212167]; atrazine [PMID 22378314]; benzo[a]pyrene [PMID 27901495]; cadmium atom [PMID 35301059]; caffeic acid [PMID 19442820]; caffeine [PMID 35688186]; carbamazepine [PMID 25979313]; cobalt dichloride [PMID 19320972]; copper(II) sulfate [PMID 19549813]; doxorubicin [PMID 29803840]; ethyl methanesulfonate [PMID 23649840]; formaldehyde [PMID 23649840]; hydrogen peroxide [PMID 18951874, 21179406]; isobutanol [PMID 29432896]; methyl methanesulfonate [PMID 23649840]; methylmercury chloride [PMID 27188386]; paracetamol [PMID 21420995, 22230336, 25704631, 29067470]; perfluorononanoic acid [PMID 32588087]; rotenone [PMID 29955902]; thapsigargin [PMID 19442820].
SFXN4 is affected by urethane [PMID 28818685]; valproic acid [PMID 21427059, 23179753, 25979313, 27188386, 29501571].